Slc26a3: innate immunity interactions
Curated in InnateDB. Organism: Mus musculus.

- CFTR interacts with Slc26a3 (physical association). anti tag coimmunoprecipitation, epithelial cell, embryonic kidney cell line, PMID 15048129